Possible Homo sapiens genes, matched automatically to the figure's text: HIF1A, ARNT, AHR, TGFA, AREG, CYP1A1, HMOX1, NQO1, KEAP1, EGFR, XBP1, TRAF2, IL33, IL1B, HSPA8, DNAJB9

Caption: Genes subject to Tet1 regulation in human bronchial epithelial cells and/or EpCAM+ murine lung epithelial cells are shown in blue (downregulated) and red (upregulated). Upon ligand binding, components of PM2.5 activate the Aryl-hydrocarbon receptor signaling pathway and promote CYP and antioxidant genes with xenobiotic-responsive elements in their promoters, including Phase I (CYP1A1, CYP1B1, etc.) and Phase II enzymes (NQO1, GSTA2, UGT1A1, and UGT1A6). To limit oxidative stress (e.g., ROS), the Nrf2-mediated pathway is activated to upregulate target genes (Phase II detoxification enzymes such as GSTs, including enzymes downstream of AhR that also contain antioxidant-responsive elements). Activation of Nrf2 also results in the expression of cytokines (e.g., IL-8) to promote neutrophil infiltration and Th17 responses. Excessive ROS results in the accumulation of misfolded proteins at the endoplasmic reticulum (ER), which activates the unfolded protein response (UPR) that reduces protein translation and increases protein folding (IRE1-XBP1-ER chaperones). Failure to remove misfolded proteins results in apoptosis. This UPR may also activate NF-κB mediated inflammatory responses.
Paper: The "epiTet" of air pollution: epigenetic regulation of airway inflammation by Tet1. Hong Ji, et al. Int Arch Allergy Immunol. ;184(9):949-952. PMC10530385, F1
Pathway figure: Tet1 regulates pathways responding to PM2.5-induced oxidative stress
